Relations of Homo sapiens SNHG9 in Comparative Toxicogenomics Database, through Pathway Commons

SNHG9 is affected by N,N-diethyl-m-toluamide [PMID 28991164]; aflatoxin B1 [PMID 20106945]; doxorubicin [PMID 29803840]; ethyl methanesulfonate [PMID 23649840]; fipronil [PMID 28991164]; methylmercury chloride [PMID 34089799]; temozolomide [PMID 31758290]; valproic acid [PMID 28001369].